AEBP2: pathway-derived functional interactions
Reactome functional interaction network. Organism: Homo sapiens.

- AEBP2 is acted on by [expression control] MYC.
- AEBP2 is functionally linked, without direction, to [same complex, shared input] H3-3A, H3C1, H3C15, H4C1.
- AEBP2 is functionally linked, without direction, to [same complex] EED, EZH2, RBBP4, RBBP7, SUZ12.